Candidate Homo sapiens genes, from OCR of the figure and alias matching: EPO, TIMP1, EPX, AKT1, PIK3CA, PIK3CB, PIK3CD, PIK3CG, PIK3R3, PIK3R4, PIK3R5, PIK3R6, PIK3R1, PIK3R2, AKT2, AKT3, BCL2, JAK1, JAK2, JAK3, TYK2, SOAT1, STAT1, STAT2, STAT3, STAT4, STAT6, STAT5A, STAT5B, MAPK1, MAPK3, MAPK11, MAPK12, MAPK13, MAPK14, MAPK8, MAPK9, MAPK10, EPHB2

Caption: Erythropoietin (EPO) inhibited apoptosis, oxidative damage, and excitatory toxicity of RGCs through the PI3K/Akt-JAK/STAT-MAPK/ERK signaling pathway. Microsoft Office 2010 (Microsoft Corporation, USA) was used for creation of this figure
Paper: Mechanisms of Erythropoietin-Mediated Protection Against Retinal Ganglion Cell Apoptosis. Wangling Chen, et al. Med Sci Monit. 2025;31(NA). PMC12070816, F7
Pathway figure: Erythropoietin (EPO) inhibited apoptosis, oxidative damage, and excitatory toxicity of RGCs through the PI3K/Akt-JAK/STAT-MAPK/ERK signaling pathway
